Organism: Escherichia coli K-12
Cofactors: Magnesium
EC: 2.7.7.76

## Function
Involved in cytidylyltransferase activity. Specific function unknown.

## Reactions catalysed
molybdenum cofactor + Cytidine triphosphate + Hydrogen Ion => Pyrophosphate + Cytidylyl molybdenum cofactor
molybdenum cofactor + Cytidine triphosphate + Hydrogen Ion => Molybdopterin cytosine dinucleotide + diphosphate

Enzyme or complex: molybdenum cofactor cytidylyltransferase (Uncharacterized protein ygfJ, ygfJ, UniProt Q46810)